Autosomal dominant cerebellar ataxia, deafness, and narcolepsy
KEGG disease H02940
Category: Nervous system disease

Autosomal dominant cerebellar ataxia, deafness, and narcolepsy (ADCADN) is characterized by late onset cerebellar ataxia, sensory neuronal deafness, narcolepsy-cataplexy and dementia. It has been reported that mutations in DNMT1 cause this disease. DNMT1 is a widely expressed DNA methyltransferase maintaining methylation patterns in development, and mediating transcriptional repression by direct binding to HDAC2.

Genes
DNMT1 (DNA methyltransferase 1)

Classification
Human diseases in ICD-11 classification > 20 Developmental anomalies > Multiple developmental anomalies or syndromes > LD2H  Syndromic genetic deafness

Cross-references
ICD-11: LD2H.Y
OMIM: 604121

References
Melberg A et al. Autosomal dominant cerebellar ataxia deafness and narcolepsy. J Neurol Sci 134:119-29 (1995) PMID:8747854
Winkelmann J et al. Mutations in DNMT1 cause autosomal dominant cerebellar ataxia, deafness and narcolepsy. Hum Mol Genet 21:2205-10 (2012) doi:10.1093/hmg/dds035
